Qi2013 - IL-6 and IFN crosstalk model (non-competitive) (BioModels BIOMD0000000543) (part 2 of 2)

Organism: cellular organisms
Publication: PMID 23384097
Annotated as: GO:0070102, GO:0060333, Reactome REACT_25078, Reactome REACT_27307, GO:0019221

Qi2013 - IL-6 and IFN crosstalk model (non-competitive)
This model [BIOMD0000000543] describes the crosstalk between IFN-gamma and IL-6 induced signalling; it aims to outline mechanisms and factors that may control the interaction between both signalling pathways, discussing a role of heterodimer formation in signalling dysfunction.
To account for the possibility of different IFNR and gp130 binding sites for STAT1 and STAT3, model 1 [BIOMD0000000543] assumes that there is no competition between STAT1 and STAT3 for the receptor complexes (includes two extra reactions).
The reverse of this is true in model 2 [BIOMD0000000544] where it generally is assumed that there is competition between STAT1 and STAT3 for the receptor complexes.
This model is described in the article:
Elucidating the crosstalk mechanism between IFN-gamma and IL-6 via mathematical modelling.
Qi YF, Huang YX, Wang HY, Zhang Y, Bao YL, Sun LG, Wu Y, Yu CL, Song ZB, Zheng LH, Sun Y, Wang GN, Li YX.
BMC Bioinformatics 2013; 14: 41
Abstract:
BACKGROUND: Interferon-gamma (IFN-gamma) and interleukin-6 (IL-6) are multifunctional cytokines that regulate immune responses, cell proliferation, and tumour development and progression, which frequently have functionally opposing roles. The cellular responses to both cytokines are activated via the Janus kinase/signal transducer and activator of transcription (JAK/STAT) pathway. During the past 10 years, the crosstalk mechanism between the IFN-gamma and IL-6 pathways has been studied widely and several biological hypotheses have been proposed, but the kinetics and detailed crosstalk mechanism remain unclear. RESULTS: Using established mathematical models and new experimental observations of the crosstalk between the IFN-gamma and IL-6 pathways, we constructed a new crosstalk model that considers three possible crosstalk levels: (1) the competition between STAT1 and STAT3 for common receptor docking sites; (2) the mutual negative regulation between SOCS1 and SOCS3; and (3) the negative regulatory effects of the formation of STAT1/3 heterodimers. A number of simulations were tested to explore the consequences of cross-regulation between the two pathways. The simulation results agreed well with the experimental data, thereby demonstrating the effectiveness and correctness of the model. CONCLUSION: In this study, we developed a crosstalk model of the IFN-gamma and IL-6 pathways to theoretically investigate their cross-regulation mechanism. The simulation experiments showed the importance of the three crosstalk levels between the two pathways. In particular, the unbalanced competition between STAT1 and STAT3 for IFNR and gp130 led to preferential activation of IFN-gamma and IL-6, while at the same time the formation of STAT1/3 heterodimers enhanced preferential signal transduction by sequestering a fraction of the activated STATs. The model provided a good explanation of the experimental observations and provided insights that may inform further research to facilitate a better understanding of the cross-regulation mechanism between the two pathways.

49. reaction-6: 2 IL6-gp80-gp130-JAK <=> (IL6-gp80-gp130-JAK)2
   modifiers: IL6-gp80-gp130-JAK, (IL6-gp80-gp130-JAK)2
   rate = compartment_1 * (parameter_11 * species_7^2 - parameter_12 * species_8)
50. reaction-60: MEK-Raf* => MEK-P + Raf*
   modifier: MEK-Raf*
   rate = compartment_1 * parameter_102 * species_52
51. reaction-61: Raf* + MEK-P <=> MEK-P-Raf*
   modifiers: Raf*, MEK-P, MEK-P-Raf*
   rate = compartment_1 * (parameter_103 * species_44 * species_53 - parameter_104 * species_54)
52. reaction-62: MEK-P-Raf* => MEK-PP + Raf*
   modifier: MEK-P-Raf*
   rate = compartment_1 * parameter_105 * species_54
53. reaction-63: MEK-PP + Phosp2 <=> MEK-PP-Phosp2
   modifiers: MEK-PP, Phosp2, MEK-PP-Phosp2
   rate = compartment_1 * (parameter_106 * species_55 * species_57 - parameter_107 * species_56)
54. reaction-64: MEK-PP-Phosp2 => Phosp2 + MEK-P
   modifier: MEK-PP-Phosp2
   rate = compartment_1 * parameter_108 * species_56
55. reaction-65: MEK-P + Phosp2 <=> MEK-P-Phosp2
   modifiers: MEK-P, Phosp2, MEK-P-Phosp2
   rate = compartment_1 * (parameter_109 * species_53 * species_57 - parameter_110 * species_58)
56. reaction-66: MEK-P-Phosp2 => Phosp2 + MEK
   modifier: MEK-P-Phosp2
   rate = compartment_1 * parameter_111 * species_58
57. reaction-67: MEK-PP + ERK <=> ERK-MEK-PP
   modifiers: MEK-PP, ERK, ERK-MEK-PP
   rate = compartment_1 * (parameter_112 * species_55 * species_59 - parameter_113 * species_60)
58. reaction-68: ERK-MEK-PP => ERK-P + MEK-PP
   modifier: ERK-MEK-PP
   rate = compartment_1 * parameter_114 * species_60
59. reaction-69: MEK-PP + ERK-P <=> ERK-P-MEK-PP
   modifiers: MEK-PP, ERK-P, ERK-P-MEK-PP
   rate = compartment_1 * (parameter_115 * species_55 * species_61 - parameter_116 * species_62)
60. reaction-7: (IL6-gp80-gp130-JAK)2 => (IL6-gp80-gp130-JAK)2*
   modifier: (IL6-gp80-gp130-JAK)2
   rate = compartment_1 * parameter_13 * species_8
61. reaction-70: ERK-P-MEK-PP => ERK-PP + MEK-PP
   modifier: ERK-P-MEK-PP
   rate = compartment_1 * parameter_117 * species_62
62. reaction-71: ERK-PP + Phosp3 <=> ERK-PP-Phosp3
   modifiers: ERK-PP, Phosp3, ERK-PP-Phosp3
   rate = compartment_1 * (parameter_118 * species_63 * species_64 - parameter_119 * species_65)
63. reaction-72: ERK-PP-Phosp3 => Phosp3 + ERK-P
   modifier: ERK-PP-Phosp3
   rate = compartment_1 * parameter_120 * species_65
64. reaction-73: ERK-P + Phosp3 <=> ERK-P-Phosp3
   modifiers: ERK-P, Phosp3, ERK-P-Phosp3
   rate = compartment_1 * (parameter_121 * species_61 * species_64 - parameter_122 * species_66)
65. reaction-74: ERK-P-Phosp3 => Phosp3 + ERK
   modifier: ERK-P-Phosp3
   rate = compartment_1 * parameter_123 * species_66
66. reaction-75: CEBPi => CEBP
   modifiers: ERK-PP (raises the rate), CEBPi
   rate = compartment_1 * function_activation(parameter_124, species_63, species_74, parameter_125)
67. reaction-76: CEBP => CEBPi
   modifier: CEBP
   rate = compartment_1 * parameter_126 * species_75
68. reaction-77: 2 CEBP <=> CEBPn
   modifiers: CEBP, CEBPn
   rate = compartment_1 * (parameter_127 * species_75^2 - parameter_128 * species_76)
69. reaction-8: (IL6-gp80-gp130-JAK)2* + STAT3C <=> (IL6-gp80-gp130-JAK)2*-STAT3C
   modifiers: (IL6-gp80-gp130-JAK)2*, STAT3C, (IL6-gp80-gp130-JAK)2*-STAT3C
   rate = compartment_1 * (parameter_14 * species_9 * species_11 - parameter_15 * species_10)
70. reaction-9: (IL6-gp80-gp130-JAK)2*-STAT3C => (IL6-gp80-gp130-JAK)2* + STAT3C*
   modifier: (IL6-gp80-gp130-JAK)2*-STAT3C
   rate = compartment_1 * parameter_16 * species_10
71. reaction-v1: JAK(IFN) + R <=> R-JAK
   modifiers: JAK(IFN), R, R-JAK
   rate = compartment_1 * (parameter_129 * species_5 * species_107 - parameter_130 * species_78)
72. reaction-v10: (IFN-R-JAK)2*-SHP2 => (IFN-R-JAK)2 + SHP2
   modifier: (IFN-R-JAK)2*-SHP2
   rate = compartment_1 * parameter_145 * species_88
73. reaction-v11: STAT1C* + PP1 <=> PP1-STAT1C*
   modifiers: STAT1C*, PP1, PP1-STAT1C*
   rate = compartment_1 * (parameter_146 * species_85 * species_20 - parameter_147 * species_90)
74. reaction-v12: PP1-STAT1C* => STAT1C + PP1
   modifier: PP1-STAT1C*
   rate = compartment_1 * parameter_148 * species_90
75. reaction-v13: STAT1C + STAT1C* <=> STAT1C-STAT1C*
   modifiers: STAT1C, STAT1C*, STAT1C-STAT1C*
   rate = compartment_1 * (parameter_149 * species_84 * species_85 - parameter_150 * species_91)
76. reaction-v14: (STAT1C*)2 => (STAT1N*)2
   modifier: (STAT1C*)2
   rate = parameter_151 * species_87
77. reaction-v15: STAT1N* + PP2 <=> PP2-STAT1N*
   modifiers: PP2, PP2-STAT1N*, STAT1N*
   rate = function_4(c2, parameter_152, parameter_153, species_24, species_94, species_95)
78. reaction-v16: PP2-STAT1N* => STAT1N + PP2
   modifier: PP2-STAT1N*
   rate = function_5(c2, parameter_155, species_94)
79. reaction-v17: STAT1N => STAT1C
   modifier: STAT1N
   rate = parameter_154 * species_96
80. reaction-v18: (nothing) => mRNA-SOCS1N
   modifiers: (STAT1N*)2 (raises the rate)
   rate = c2 * function_6(parameter_156, parameter_157, species_92)
81. reaction-v19: mRNA-SOCS1N => mRNA-SOCS1C
   modifier: mRNA-SOCS1N
   rate = parameter_158 * species_97
82. reaction-v2: IFN + R-JAK <=> IFN-R-JAK
   modifiers: IFN, R-JAK, IFN-R-JAK
   rate = parameter_131 * species_79 * species_78 - parameter_132 * species_80
83. reaction-v20: (nothing) => SOCS1
   modifiers: mRNA-SOCS1C (raises the rate)
   rate = compartment_1 * function_7(parameter_159, species_98)
84. reaction-v21: SOCS1 + (IFN-R-JAK)2* <=> (IFN-R-JAK)2*-SOCS1
   modifiers: SOCS1, (IFN-R-JAK)2*, (IFN-R-JAK)2*-SOCS1
   rate = compartment_1 * (parameter_160 * species_99 * species_82 - parameter_161 * species_100)
85. reaction-v22: mRNA-SOCS1C => (nothing)
   modifier: mRNA-SOCS1C
   rate = compartment_1 * parameter_162 * species_98
86. reaction-v23: SOCS1 => (nothing)
   modifier: SOCS1
   rate = compartment_1 * parameter_163 * species_99
87. reaction-v24: (STAT1C*)2 + PP1 <=> PP1-(STAT1C*)2
   modifiers: (STAT1C*)2, PP1, PP1-(STAT1C*)2
   rate = compartment_1 * (parameter_164 * species_87 * species_20 - parameter_165 * species_101)
88. reaction-v25: PP1-(STAT1C*)2 => STAT1C-STAT1C* + PP1
   modifier: PP1-(STAT1C*)2
   rate = compartment_1 * parameter_166 * species_101
89. reaction-v26: 2 STAT1N* <=> (STAT1N*)2
   modifiers: STAT1N*, (STAT1N*)2
   rate = c2 * (parameter_167 * species_95^2 - parameter_168 * species_92)
90. reaction-v27: (STAT1N*)2 + PP2 <=> PP2-(STAT1N*)2
   modifiers: PP2-(STAT1N*)2, PP2, (STAT1N*)2
   rate = function_8(c2, parameter_169, parameter_170, species_102, species_24, species_92)
91. reaction-v28: PP2-(STAT1N*)2 => STAT1N-STAT1N* + PP2
   modifier: PP2-(STAT1N*)2
   rate = function_9(c2, parameter_171, species_102)
92. reaction-v29: STAT1N + STAT1N* <=> STAT1N-STAT1N*
   modifiers: STAT1N, STAT1N*, STAT1N-STAT1N*
   rate = c2 * (parameter_172 * species_96 * species_95 - parameter_173 * species_103)
93. reaction-v3: 2 IFN-R-JAK <=> (IFN-R-JAK)2
   modifiers: IFN-R-JAK, (IFN-R-JAK)2
   rate = compartment_1 * (parameter_133 * species_80^2 - parameter_134 * species_81)
94. reaction-v30: STAT1C + (IFN-R-JAK)2*-SOCS1 <=> (IFN-R-JAK)2*-STAT1C-SOCS1
   modifiers: STAT1C, (IFN-R-JAK)2*-SOCS1, (IFN-R-JAK)2*-STAT1C-SOCS1
   rate = compartment_1 * (parameter_174 * species_84 * species_100 - parameter_175 * species_104)
95. reaction-v31: SHP2 + (IFN-R-JAK)2*-STAT1C-SOCS1 <=> (IFN-R-JAK)2*-STAT1C-SHP2-SOCS1
   modifiers: SHP2, (IFN-R-JAK)2*-STAT1C-SOCS1, (IFN-R-JAK)2*-STAT1C-SHP2-SOCS1
   rate = compartment_1 * (parameter_176 * species_108 * species_104 - parameter_177 * species_105)
96. reaction-v32: (IFN-R-JAK)2*-STAT1C-SHP2-SOCS1 => SOCS1 + (IFN-R-JAK)2 + STAT1C + SHP2
   modifier: (IFN-R-JAK)2*-STAT1C-SHP2-SOCS1
   rate = compartment_1 * parameter_178 * species_105
97. reaction-v33: (IFN-R-JAK)2*-STAT1C-SHP2-SOCS1 => SOCS1 + (IFN-R-JAK)2*-STAT1C-SHP2
   modifier: (IFN-R-JAK)2*-STAT1C-SHP2-SOCS1
   rate = compartment_1 * parameter_179 * species_105
98. reaction-v4: (IFN-R-JAK)2 => (IFN-R-JAK)2*
   modifier: (IFN-R-JAK)2
   rate = compartment_1 * parameter_135 * species_81
99. reaction-v5: (IFN-R-JAK)2* + STAT1C <=> (IFN-R-JAK)2*-STAT1C
   modifiers: (IFN-R-JAK)2*, STAT1C, (IFN-R-JAK)2*-STAT1C
   rate = compartment_1 * (parameter_136 * species_82 * species_84 - parameter_137 * species_83)
100. reaction-v6: (IFN-R-JAK)2*-STAT1C => (IFN-R-JAK)2* + STAT1C*
   modifier: (IFN-R-JAK)2*-STAT1C
   rate = compartment_1 * parameter_138 * species_83
101. reaction-v7: (IFN-R-JAK)2* + STAT1C* <=> (IFN-R-JAK)2*-STAT1C*
   modifiers: (IFN-R-JAK)2*, STAT1C*, (IFN-R-JAK)2*-STAT1C*
   rate = compartment_1 * (parameter_139 * species_82 * species_85 - parameter_140 * species_86)
102. reaction-v8: 2 STAT1C* <=> (STAT1C*)2
   modifiers: STAT1C*, (STAT1C*)2
   rate = compartment_1 * (parameter_141 * species_85^2 - parameter_142 * species_87)
103. reaction-v9: (IFN-R-JAK)2* + SHP2 <=> (IFN-R-JAK)2*-SHP2
   modifiers: (IFN-R-JAK)2*, SHP2, (IFN-R-JAK)2*-SHP2
   rate = compartment_1 * (parameter_143 * species_82 * species_108 - parameter_144 * species_88)
104. reaction_n1: (IFN-R-JAK)2* + STAT3C <=> (IFN-R-JAK)2*-STAT3C
   modifiers: (IFN-R-JAK)2*, STAT3C, (IFN-R-JAK)2*-STAT3C
   rate = compartment_1 * (parameter_221 * species_82 * species_11 - parameter_222 * s118)
105. reaction_n10: STAT1C*-STAT3C* => STAT1N*-STAT3N*
   modifier: STAT1C*-STAT3C*
   rate = compartment_1 * parameter_237 * s120
106. reaction_n11: PP1 + STAT1C*-STAT3C* <=> PP1-STAT1C*-STAT3C*
   modifiers: PP1, STAT1C*-STAT3C*, PP1-STAT1C*-STAT3C*
   rate = compartment_1 * (parameter_238 * species_20 * s120 - parameter_239 * s135)
107. reaction_n12: STAT1N*-STAT3N* + PP2 <=> PP2-STAT1N*-STAT3N*
   modifiers: STAT1N*-STAT3N*, PP2, PP2-STAT1N*-STAT3N*
   rate = parameter_240 * s122 * species_24 - parameter_241 * s126
108. reaction_n2: (IFN-R-JAK)2*-STAT3C => STAT3C* + (IFN-R-JAK)2*
   modifier: (IFN-R-JAK)2*-STAT3C
   rate = compartment_1 * parameter_223 * s118
109. reaction_n3: STAT3C* + (IFN-R-JAK)2* <=> (IFN-R-JAK)2*-STAT3C*
   modifiers: STAT3C*, (IFN-R-JAK)2*, (IFN-R-JAK)2*-STAT3C*
   rate = compartment_1 * (parameter_224 * species_12 * species_82 - parameter_225 * s119)
110. reaction_n4: (IL6-gp80-gp130-JAK)2* + STAT1C <=> (IL6-gp80-gp130-JAK)2*-STAT1
   modifiers: (IL6-gp80-gp130-JAK)2*, STAT1C, (IL6-gp80-gp130-JAK)2*-STAT1
   rate = compartment_1 * (parameter_226 * species_9 * species_84 - parameter_227 * s138)
111. reaction_n5: (IL6-gp80-gp130-JAK)2*-STAT1 => (IL6-gp80-gp130-JAK)2* + STAT1C*
   modifier: (IL6-gp80-gp130-JAK)2*-STAT1
   rate = compartment_1 * parameter_228 * s138
112. reaction_n6: STAT1C* + (IL6-gp80-gp130-JAK)2* <=> (IL6-gp80-gp130-JAK)2*-STAT1*
   modifiers: STAT1C*, (IL6-gp80-gp130-JAK)2*, (IL6-gp80-gp130-JAK)2*-STAT1*
   rate = compartment_1 * (parameter_229 * species_85 * species_9 - parameter_230 * s139)
113. reaction_n7: (nothing) => mRNA-SOCS3N
   modifiers: (STAT1N*)2 (raises the rate)
   rate = c3 * function_4_reaction_n7_1(parameter_231, parameter_232, species_92)
114. reaction_n8: STAT3C* + STAT1C* <=> STAT1C*-STAT3C*
   modifiers: STAT3C*, STAT1C*, STAT1C*-STAT3C*
   rate = compartment_1 * (parameter_233 * species_12 * species_85 - parameter_234 * s120)
115. reaction_n9: STAT3N* + STAT1N* <=> STAT1N*-STAT3N*
   modifiers: STAT3N*, STAT1N*, STAT1N*-STAT3N*
   rate = parameter_235 * species_26 * species_95 - parameter_236 * s122
116. reaction_n13: PP1-STAT1C*-STAT3C* => PP1 + STAT3C* + STAT1C
   modifier: PP1-STAT1C*-STAT3C*
   rate = compartment_1 * parameter_242 * s135
117. reaction_n14: PP1-STAT1C*-STAT3C* => STAT1C* + STAT3C + PP1
   modifier: PP1-STAT1C*-STAT3C*
   rate = compartment_1 * parameter_243 * s135
118. reaction_n15: PP2-STAT1N*-STAT3N* => STAT3N* + PP2 + STAT1N
   modifier: PP2-STAT1N*-STAT3N*
   rate = parameter_244 * s126
119. reaction_n16: PP2-STAT1N*-STAT3N* => STAT1N* + STAT3N + PP2
   modifier: PP2-STAT1N*-STAT3N*
   rate = parameter_245 * s126
120. reaction_n17: (IFN-R-JAK)2*-STAT3C + STAT1C <=> (IFN-R-JAK)2*-STAT1C-STAT3C
   modifiers: (IFN-R-JAK)2*-STAT3C, STAT1C, (IFN-R-JAK)2*-STAT1C-STAT3C
   rate = compartment_1 * (parameter_7 * s118 * species_84 - parameter_8 * species_68)
121. reaction_n18: (IFN-R-JAK)2*-STAT1C + STAT3C <=> (IFN-R-JAK)2*-STAT1C-STAT3C
   modifiers: (IFN-R-JAK)2*-STAT1C, STAT3C, (IFN-R-JAK)2*-STAT1C-STAT3C
   rate = compartment_1 * (parameter_9 * species_83 * species_11 - parameter_10 * species_68)
122. reaction_n19: (IFN-R-JAK)2*-STAT1C-STAT3C => (IFN-R-JAK)2*-STAT3C + STAT1C*
   modifier: (IFN-R-JAK)2*-STAT1C-STAT3C
   rate = compartment_1 * parameter_19 * species_68
123. reaction_n20: (IFN-R-JAK)2*-STAT1C-STAT3C => (IFN-R-JAK)2*-STAT1C + STAT3C*
   modifier: (IFN-R-JAK)2*-STAT1C-STAT3C
   rate = compartment_1 * parameter_20 * species_68
124. reaction_n21: (IL6-gp80-gp130-JAK)2*-STAT3C + STAT1C <=> (IL6-gp80-gp130-JAK)2*-STAT1C-STAT3C
   modifiers: (IL6-gp80-gp130-JAK)2*-STAT3C, STAT1C, (IL6-gp80-gp130-JAK)2*-STAT1C-STAT3C
   rate = parameter_21 * species_10 * species_84 - parameter_22 * species_17
125. reaction_n22: (IL6-gp80-gp130-JAK)2*-STAT1C + STAT3C <=> (IL6-gp80-gp130-JAK)2*-STAT1C-STAT3C
   modifiers: (IL6-gp80-gp130-JAK)2*-STAT1C, STAT3C, (IL6-gp80-gp130-JAK)2*-STAT1C-STAT3C
   rate = parameter_23 * species_67 * species_11 - parameter_24 * species_17
126. reaction_n23: (IL6-gp80-gp130-JAK)2*-STAT1C-STAT3C => (IL6-gp80-gp130-JAK)2*-STAT3C + STAT1C*
   modifier: (IL6-gp80-gp130-JAK)2*-STAT1C-STAT3C
   rate = parameter_25 * species_17
127. reaction_n24: (IL6-gp80-gp130-JAK)2*-STAT1C-STAT3C => (IL6-gp80-gp130-JAK)2*-STAT1C + STAT3C*
   modifier: (IL6-gp80-gp130-JAK)2*-STAT1C-STAT3C
   rate = parameter_26 * species_17

Rules and equations
- s136 = species_86 + 2 * species_101 + s135 + species_90 + 2 * species_102 + s126 + species_94 + 2 * species_87 + s120 + species_85 + species_91 + 2 * species_92 + s122 + species_95 + species_103 + s139
- s137 = s119 + species_13 + s135 + 2 * species_22 + species_21 + s126 + 2 * species_25 + species_27 + s120 + s122 + 2 * species_14 + species_12 + species_18 + 2 * species_23 + species_26 + species_29

Functions
- function_3(substrate, Km, V) = V * substrate / (Km + substrate)
- function_2(parameter_55, species_31) = parameter_55 * species_31
- function_1(parameter_52, parameter_53, species_23) = parameter_52 * species_23 / (parameter_53 + species_23)
- function_4(c2, parameter_152, parameter_153, species_24, species_94, species_95) = c2 * (parameter_152 * species_24 * species_95 - parameter_153 * species_94)
- function_5(c2, parameter_155, species_94) = c2 * parameter_155 * species_94
- function_6(parameter_156, parameter_157, species_92) = parameter_156 * species_92 / (parameter_157 + species_92)
- function_7(parameter_159, species_98) = parameter_159 * species_98
- function_8(c2, parameter_169, parameter_170, species_102, species_24, species_92) = c2 * (parameter_169 * species_24 * species_92 - parameter_170 * species_102)
- function_9(c2, parameter_171, species_102) = c2 * parameter_171 * species_102
- function_4_reaction_n7_1(parameter_231, parameter_232, species_92) = parameter_231 * species_92 / (parameter_232 + species_92)
- function_activation(v, a, b, k) = v * a * b / (b + k)

Parameters
parameter_1 (k1f) = 0.1; parameter_2 (k1r) = 0.05; parameter_3 (k2f) = 0.1; parameter_4 (k2r) = 0.05; parameter_5 (k3f) = 0.02; parameter_6 (k3r) = 0.02; parameter_11 (k6f) = 0.04; parameter_12 (k6r) = 0.2; parameter_13 (k7) = 0.005; parameter_14 (k8f) = 0.008; parameter_15 (k8r) = 0.8; parameter_16 (k9) = 0.4
parameter_17 (k10f) = 0.005; parameter_18 (k10r) = 0.5; parameter_27 (k16f) = 0.02; parameter_28 (k16r) = 0.1; parameter_29 (k17f) = 0.001; parameter_30 (k17r) = 0.2; parameter_31 (k18) = 0.003; parameter_32 (k19f) = 0.001; parameter_33 (k19r) = 0.2; parameter_34 (k20) = 0.003; parameter_35 (k21f) = 0.001; parameter_36 (k21r) = 0.2
parameter_37 (k22) = 0.003; parameter_38 (k23f) = 2e-07; parameter_39 (k23r) = 0.2; parameter_40 (k24) = 0.005; parameter_41 (k25f) = 0.1; parameter_42 (k25r) = 0.02; parameter_43 (k26f) = 0.001; parameter_44 (k26r) = 0.2; parameter_45 (k27) = 0.005; parameter_46 (k28f) = 0.001; parameter_47 (k28r) = 0.2; parameter_48 (k29) = 0.005
parameter_49 (k30f) = 0.2; parameter_50 (k30r) = 2e-07; parameter_51 (k31) = 0.05; parameter_52 (k32f) = 0.01; parameter_53 (k32r) = 400; parameter_54 (k33) = 0.001; parameter_55 (k34) = 0.01; parameter_56 (k35f) = 5; parameter_57 (k35r) = 0.1; parameter_58 (k36) = 0.0005; parameter_59 (k37) = 0.0006; parameter_60 (k38) = 0.003
parameter_61 (k39f) = 6; parameter_62 (k39r) = 0.06; parameter_63 (k40f) = 0.01; parameter_64 (k40r) = 0.55; parameter_65 (k41f) = 0.01; parameter_66 (k41r) = 0.0214; parameter_67 (k42f) = 0.015; parameter_68 (k42r) = 1.3; parameter_69 (k43f) = 0.5; parameter_70 (k43r) = 0.0001; parameter_71 (k44f) = 0.001; parameter_72 (k44r) = 0.0053
parameter_73 (k45f) = 1; parameter_74 (k45r) = 0.0007; parameter_75 (k46f) = 0.0079; parameter_76 (k46r) = 0.4; parameter_77 (k47f) = 0.023; parameter_78 (k47r) = 0.00022; parameter_79 (k48f) = 0.47; parameter_80 (k48r) = 0.000245; parameter_81 (k49f) = 0.3; parameter_82 (k49r) = 0.021; parameter_83 (k50f) = 0.0015; parameter_84 (k50r) = 0.0045
parameter_85 (k51f) = 1.7; parameter_86 (k51r) = 340; parameter_87 (k52f) = 0.3; parameter_88 (k52r) = 0.0009; parameter_89 (k53f) = 0.01; parameter_90 (k53r) = 0.55; parameter_91 (k54f) = 0.3; parameter_92 (k54r) = 0.0009; parameter_93 (k55f) = 0.03; parameter_94 (k55r) = 0.064; parameter_95 (k56f) = 0.03; parameter_96 (k56r) = 0.0429
parameter_97 (k57f) = 0.0717; parameter_98 (k57r) = 0.2; parameter_99 (k58) = 1; parameter_100 (k59f) = 0.011; parameter_101 (k59r) = 0.001833; parameter_102 (k60) = 3.5; parameter_103 (k61f) = 0.011; parameter_104 (k61r) = 0.001833; parameter_105 (k62) = 2.9; parameter_106 (k63f) = 0.0143; parameter_107 (k63r) = 0.8; parameter_108 (k64) = 0.058
parameter_109 (k65f) = 0.00025; parameter_110 (k65r) = 0.5; parameter_111 (k66) = 0.058; parameter_112 (k67f) = 0.00011; parameter_113 (k67r) = 0.033; parameter_114 (k68) = 16; parameter_115 (k69f) = 0.00011; parameter_116 (k69r) = 0.033; parameter_117 (k70) = 6.7; parameter_118 (k71f) = 0.014; parameter_119 (k71r) = 0.6; parameter_120 (k72) = 0.27
parameter_121 (k73f) = 0.005; parameter_122 (k73r) = 0.5; parameter_123 (k74) = 0.3; parameter_124 (k75f) = 0.2335; parameter_125 (k75r) = 20000; parameter_126 (k76) = 0.0388; parameter_127 (k77f) = 0.9854; parameter_128 (k77r) = 0.0009; parameter_129 (kf1) = 0.1; parameter_130 (kb1) = 0.05; parameter_131 (kf2) = 0.02; parameter_132 (kb2) = 0.02
parameter_133 (kf3) = 0.04; parameter_134 (kb3) = 0.2; parameter_135 (kf4) = 0.005; parameter_136 (kf5) = 0.008; parameter_137 (kb5) = 0.8; parameter_138 (kf6) = 0.4; parameter_139 (kf7) = 0.005; parameter_140 (kb7) = 0.5; parameter_141 (kf8) = 0.02; parameter_142 (kb8) = 0.1; parameter_143 (kf9) = 0.001; parameter_144 (kb9) = 0.2
parameter_145 (kf10) = 0.003; parameter_146 (kf11) = 0.001; parameter_147 (kb11) = 0.2; parameter_148 (kf12) = 0.003; parameter_149 (kf13) = 2e-07; parameter_150 (kb13) = 0.2; parameter_151 (kf14) = 0.005; parameter_152 (kf15) = 0.001; parameter_153 (kb15) = 0.2; parameter_154 (kf17) = 0.05; parameter_155 (kf16) = 0.005; parameter_156 (k18a) = 0.01
parameter_157 (k18b) = 400; parameter_158 (kf19) = 0.001; parameter_159 (kf20) = 0.01; parameter_160 (kf21) = 0.02; parameter_161 (kb21) = 0.1; parameter_162 (kf22) = 0.0005; parameter_163 (kf23) = 0.0005; parameter_164 (kf24) = 0.001; parameter_165 (kb24) = 0.2; parameter_166 (kf25) = 0.003; parameter_167 (kf26) = 0.005; parameter_168 (kb26) = 0.5
parameter_169 (kf27) = 0.001; parameter_170 (kb27) = 0.2; parameter_171 (kf28) = 0.005; parameter_172 (kf29) = 2e-07; parameter_173 (kb29) = 0.2; parameter_174 (kf30) = 0.008; parameter_175 (kb30) = 0.8; parameter_176 (kf31) = 0.001; parameter_177 (kb31) = 0.2; parameter_178 (kf32) = 0.003; parameter_179 (kf33) = 0.0005; parameter_221 (n_kf1) = 0.002
parameter_222 (n_kr1) = 2; parameter_223 (n_k2) = 0.2; parameter_224 (n_kf3) = 0.005; parameter_225 (n_kr3) = 0.5; parameter_226 (n_kf4) = 0.002; parameter_227 (n_kr4) = 2; parameter_228 (n_k5) = 0.2; parameter_229 (n_kf6) = 0.005; parameter_230 (n_kr6) = 0.5; parameter_231 (n_kf7) = 0.001; parameter_232 (n_kr7) = 400; parameter_233 (n_kf8) = 0.02
parameter_234 (n_kr8) = 0.1; parameter_235 (n_kf9) = 0.02; parameter_236 (n_kr9) = 0.1; parameter_237 (n_k10) = 0.005; parameter_238 (n_kf11) = 0.001; parameter_239 (n_kr11) = 0.2; parameter_240 (n_kf12) = 0.001; parameter_241 (n_kr12) = 0.2; parameter_242 (n_k13) = 0.0015; parameter_243 (n_k14) = 0.0015; parameter_244 (n_k15) = 0.0025; parameter_245 (n_k16) = 0.0025
parameter_7 (n_kf17) = 0.008; parameter_8 (n_kr17) = 0.8; parameter_9 (n_kf18) = 0.002; parameter_10 (n_kr18) = 2; parameter_19 (n_k19) = 0.4; parameter_20 (n_k20) = 0.2; parameter_21 (n_kf21) = 0.002; parameter_22 (n_kr21) = 2; parameter_23 (n_kf22) = 0.008; parameter_24 (n_kr22) = 0.8; parameter_25 (n_k23) = 0.2; parameter_26 (n_k24) = 0.4